Automatic matches of the figure's words to Homo sapiens gene names (unchecked): FGFR3, MAPK3, MAPK1, CXCL8

Caption: Proposed pathway for IL-8 secretion by tumor-associated stromal cells.
Paper: Nicotine Induces IL-8 Secretion from Pancreatic Cancer Stroma and Worsens Cancer-Induced Cachexia. Patrick W. Underwood, et al. Cancers (Basel). 2020 Feb;12(2):329. PMC7072641, F5
Pathway figure: Proposed pathway for IL-8 secretion by tumor-associated stromal cells
